Pathway figure: Proposed FasL-Met signaling pathway
Paper: Fas Ligand Enhances Malignant Behavior of Tumor Cells through Interaction with Met, Hepatocyte Growth Factor Receptor, in Lipid Rafts. Huan-Ching Lin, et al. J Biol Chem. 2012 Jun 8;287(24):20664-20673. PMC3370249, F7
Text mining of the figure suggests these Homo sapiens genes: TH, STAT3, CCND1
Text mining of the figure suggests these Mus musculus genes: Fasl, Th, Stat3, Ccnd1
